CI subunits
Mus musculus, MitoCarta3.0 (Rath et al. 2021, PMID:33174596)

Parent terms: is a Complex I

Members (43):
- mt-Nd1 (NADH dehydrogenase 1, mitochondrial): (inner membrane)
- mt-Nd2 (NADH dehydrogenase 2, mitochondrial): (inner membrane)
- mt-Nd3 (NADH dehydrogenase 3, mitochondrial): (inner membrane)
- mt-Nd4 (NADH dehydrogenase 4, mitochondrial): (inner membrane)
- mt-Nd4l (NADH dehydrogenase 4L, mitochondrial): (inner membrane)
- mt-Nd5 (NADH dehydrogenase 5, mitochondrial): (inner membrane)
- mt-Nd6 (NADH dehydrogenase 6, mitochondrial): (inner membrane)
- Ndufa1 (NADH:ubiquinone oxidoreductase subunit A1): (inner membrane)
- Ndufa10 (NADH:ubiquinone oxidoreductase subunit A10): (inner membrane)
- Ndufa11 (NADH:ubiquinone oxidoreductase subunit A11): (inner membrane)
- Ndufa12 (NADH:ubiquinone oxidoreductase subunit A12): (inner membrane)
- Ndufa13 (NADH:ubiquinone oxidoreductase subunit A13): (inner membrane)
- Ndufa2 (NADH:ubiquinone oxidoreductase subunit A2): (inner membrane)
- Ndufa3 (NADH:ubiquinone oxidoreductase subunit A3): (inner membrane)
- Ndufa5 (NADH:ubiquinone oxidoreductase subunit A5): (inner membrane)
- Ndufa6 (NADH:ubiquinone oxidoreductase subunit A6): (inner membrane)
- Ndufa7 (NADH:ubiquinone oxidoreductase subunit A7): (inner membrane)
- Ndufa8 (NADH:ubiquinone oxidoreductase subunit A8): (inner membrane)
- Ndufa9 (NADH:ubiquinone oxidoreductase subunit A9): (inner membrane)
- Ndufab1 (NADH:ubiquinone oxidoreductase subunit AB1): (inner membrane)
- Ndufb10 (NADH:ubiquinone oxidoreductase subunit B10): (inner membrane)
- Ndufb11 (NADH:ubiquinone oxidoreductase subunit B11): (inner membrane)
- Ndufb2 (NADH:ubiquinone oxidoreductase subunit B2): (inner membrane)
- Ndufb3 (NADH:ubiquinone oxidoreductase subunit B3): (inner membrane)
- Ndufb4 (NADH:ubiquinone oxidoreductase subunit B4): (inner membrane)
- Ndufb5 (NADH:ubiquinone oxidoreductase subunit B5): (inner membrane)
- Ndufb6 (NADH:ubiquinone oxidoreductase subunit B6): (inner membrane)
- Ndufb7 (NADH:ubiquinone oxidoreductase subunit B7): (inner membrane)
- Ndufb8 (NADH:ubiquinone oxidoreductase subunit B8): (inner membrane)
- Ndufb9 (NADH:ubiquinone oxidoreductase subunit B9): (inner membrane)
- Ndufc1 (NADH:ubiquinone oxidoreductase subunit C1): (inner membrane)
- Ndufc2 (NADH:ubiquinone oxidoreductase subunit C2): (inner membrane)
- Ndufs1 (NADH:ubiquinone oxidoreductase core subunit S1): (inner membrane)
- Ndufs2 (NADH:ubiquinone oxidoreductase core subunit S2): (inner membrane)
- Ndufs3 (NADH:ubiquinone oxidoreductase core subunit S3): (inner membrane)
- Ndufs4 (NADH:ubiquinone oxidoreductase core subunit S4): (inner membrane)
- Ndufs5 (NADH:ubiquinone oxidoreductase core subunit S5): (inner membrane)
- Ndufs6 (NADH:ubiquinone oxidoreductase core subunit S6): (inner membrane)
- Ndufs7 (NADH:ubiquinone oxidoreductase core subunit S7): (inner membrane)
- Ndufs8 (NADH:ubiquinone oxidoreductase core subunit S8): (inner membrane)
- Ndufv1 (NADH:ubiquinone oxidoreductase core subunit V1): (inner membrane)
- Ndufv2 (NADH:ubiquinone oxidoreductase core subunit V2): (inner membrane)
- Ndufv3 (NADH:ubiquinone oxidoreductase core subunit V3): (inner membrane)
